# The Phospholamban (Ca2+-channel and Ca2+-ATPase Regulator) (PLB) Family (TC 1.A.50)

Transporter Classification Database family. Class 1: Channels/Pores; subclass 1.A: α-Type Channels. 31 transport systems.

1.A.50.1.1  Phospholamban (PLB or PLN) pentameric Ca2+/K+ channel (Kovacs et al., 1988; Smeazzetto et al. 2013; Smeazzetto et al. 2014). In spite of extensive experimental evidence, suggesting a pore size of 2.2 Å, the conclusion of ion channel activity for phospholamban has been questioned (Maffeo and Aksimentiev 2009). Phosphorylation by protein kinase A and dephosphorylation by protein phosphatase 1 modulate the inhibitory activity of phospholamban (PLN), the endogenous regulator of the sarco(endo)plasmic reticulum calcium Ca2+ ATPase (SERCA). This cyclic mechanism constitutes the driving force for calcium reuptake from the cytoplasm into the myocyte lumen, regulating cardiac contractility. PLN undergoes a conformational transition between a relaxed (R) and tense (T) state, an equilibrium perturbed by the addition of SERCA. Phosphoryl transfer to Ser16 induces a conformational switch to the R state. The binding affinity of PLN to SERCA is not affected ((Kd ~ 60 μM). However, the binding surface and dynamics in domain Ib (residues 22-31) change substantially upon phosphorylation. Since PLN can be singly or doubly phosphorylated at Ser16 and Thr17, these sites may remotely control the conformation of domain Ib (Traaseth et al. 2006). Phospholamban interests with SERCA with conformational memory (Smeazzetto et al. 2017). Under physiological conditions, PLB phosphorylation induces little or no change in the interaction of the TMS with SERCA, so relief of inhibition is predominantly due to the structural shift in the cytoplasmic domain (Martin et al. 2018). The phospholamban pentamer alters the function of the sarcoplasmic reticulum calcium pump, SERCA (Glaves et al. 2019). PLB phosphorylation serves as an allosteric molecular switch that releases inhibitory contacts and strings together the catalytic elements required for SERCA activation (Aguayo-Ortiz and Espinoza-Fonseca 2020).
  Example: PLB of Homo sapiens (P26678) [Animals]
  Substrates: calcium(2+), potassium(1+)
  Protein: PLN (P26678) - Phospholamban - Homo sapiens (Human) - 1 TMS - Mitochondrion membrane / Single-pass membrane protein
  Structures: 1K9N, 1KCH, 1PLN, 1PLP, 1PSL, 1ZLL, 2HYN
  OMIM: 172405, 609909
  PMIDs: 1828805, 10198197, 15489334, 17241641, 7779806, 7749920, 9512019, 12610310, 16432188
  Pfam: PF04272

1.A.50.1.2  Cardiac phospholamban-like protein of 131 aas and 1 TMS.
  Example: Phospholamban of Scleropages formosus
  Substrates: calcium(2+)
  Protein: KPP79847 - KPP79847.1 cardiac phospholamban-like - Scleropages formosus - 1 TMS

1.A.50.1.3  Cardiac phospholamban isoform X1 of 55 aas and 1 TMS.
  Example: Phospholamban of Esox lucius (northern pike)
  Substrates: calcium(2+)
  Protein: XP_010881323 - XP_010881323.2 cardiac phospholamban isoform X1 - Esox lucius - 1 TMS

1.A.50.1.4  Uncharacterized protein of 101 aas and 1 C-terminal TMS.
  Example: UP of Acipenser ruthenus (sterlet)
  Protein: RXM31243.1 - hypothetical protein EOD39_7191 - Acipenser ruthenus - 1 TMS

1.A.50.2.1  Sarcolipin (SLN) anion pore-forming protein of 31 aas and 1 TMS, with selectivity for Cl- and H2PO4-. Oligomeric interactions of sarcolipin and the Ca-ATPase have been documented (Autry et al., 2011). Sarcolipin, but not phospholamban, promotes uncoupling of the SERCA pump (3.A.3.2.7; Sahoo et al. 2013). SNL forms pentameric pores that can transport water, H+, Na+, Ca2+ and Cl-. Leu21 serves as the gate (Cao et al. 2015). In the channel, water molecules near the Leu21 pore demonstrated a clear hydrated-dehydrated transition (Cao et al. 2016). Small ankyrin 1 (sAnk1; TC#8.A.28.1.2) and SLN interact with each other in their transmembrane domains to regulate SERCA (TC# 3.A.3.2.7) (Desmond et al. 2017). The TM voltage has a positive effect on the permeability of water molecules and ions (Cao et al. 2020). The conserved C-terminus is an essential element required for the dynamic control of SLN regulatory function (Aguayo-Ortiz et al. 2020).
  Example: SLN of Homo sapiens (O00631) [Animals]
  Substrates: chloride, calcium(2+), sodium(1+), phosphate(3-), water
  Protein: SLN (O00631) - Sarcolipin - Homo sapiens (Human) - 1 TMS - Sarcoplasmic reticulum membrane / Single-pass membrane protein
  Structures: 1JDM
  OMIM: 602203
  PMIDs: 9367679, 11781085
  Pfam: PF05366

1.A.50.2.2  Sarcolipin protein of 32 aas and 1 TMS.
  Example: Sarcolipin of Esox lucius (northern pike)
  Substrates: calcium(2+)
  Protein: XP_010892055 - XP_010892055.1 sarcolipin - Esox lucius - 1 TMS

1.A.50.2.3  Sarcolipin-like protein (SLN) of 31 aas and 1 TMS. This protein is homologous to a region of several proteins in the DMT family (e.g., TC# 2.A.7.24.10).
  Example: SLN of Ovis aries (Sheep)
  Substrates: calcium(2+)
  Protein: W5Q669 - Uncharacterized protein - Ovis aries (Sheep) - 1 TMS

1.A.50.2.4  Uncharacterized protein of 205 aas and 2 C-terminal TMSs
  Example: UP of Etheostoma spectabile (orangethroat darter)
  Protein: KAA8594200.1 - hypothetical protein FQN60_005034, partial - Etheostoma spectabile - 2 TMS

1.A.50.2.5  Sarcoplipin of 119 aas and 1 C-terminal TMS
  Example: Sarcolipin of Equus asinus (ass)
  Protein: XP_014716243.1 - PREDICTED: sarcolipin, partial - Equus asinus - 1 TMS

1.A.50.3.1  Myoregulin of 46 aas and 1 C-terminal TMS (Anderson et al. 2015). Myoregulin (MLN) is a member of the regulin family, a group of homologous membrane proteins that bind to and regulate the activity of the sarcoplasmic reticulum Ca2+-ATPase (SERCA). MLN, which is expressed in skeletal muscle, contains an acidic residue in its transmembrane domain. The location of this residue, Asp35, is unusual. Asp35 controls SERCA inhibition by populating a bound-like orientation of MLN. Liu et al. 2023 proposed that Asp35 provides a functional advantage over other members of the regulin family by populating preexisting MLN conformations required for MLN-specific regulation of SERCA.
  Example: Myoregulin of Homo sapiens
  Substrates: ion, calcium(2+)
  Protein: MRLN (P0DMT0) - Myoregulin - Homo sapiens (Human) - 1 TMS - Sarcoplasmic reticulum membrane / Single-pass membrane protein

1.A.50.3.2  Myoregulin of 43 aas and 1 C-terminal TMS.
  Example: Myoregulin of Echinops telfairi
  Substrates: ion, calcium(2+)
  Protein: XP_012859754 - XP_012859754.1 myoregulin - Echinops telfairi - 1 TMS

1.A.50.3.3  Myoregulin of 105 aas and one C-terminal TMS.
  Example: Myoregulin of Sarcophilus harrisii (Tasmanian devil) (Sarcophilus laniarius)
  Substrates: ion, calcium(2+)
  Protein: XP_012406943 - XP_012406943.1 PREDICTED: LOW QUALITY PROTEIN: myoregulin - Sarcophilus harrisii

1.A.50.4.1  DWORF of 34 aas and 1 TMS (Nelson et al. 2016). Counteracts the inhibitory effects of single transmembrane peptides, phospholamban (TC# 1.A.50.1), sarcolipin (1.A.50.2) and myoregulin (1.A.50.3), on SERCA (TC# 3.A.3.2). DWORF also activates SERCA in the absence of PLM (Li et al. 2021). Homology with the inhibitory peptides has been established for these peptides, all of which have about the same size with a single C-terminal TMS (D. Tyler & M. Saier, unpublished results). These single-pass membrane proteins are called regulins. Unlike other regulins, dwarf open reading frame (DWORF) expressed in cardiac muscle has a unique activating effect. Reddy et al. 2021 determined the structure and topology of DWORF in lipid bilayers using a combination of oriented sample solid-state NMR spectroscopy and replica-averaged orientationally restrained molecular dynamics. They found that DWORF's structural topology consists of a dynamic N-terminal domain, an amphipathic juxtamembrane helix that crosses the lipid groups at an angle of 64 degrees , and a transmembrane C-terminal helix with an angle of 32 degrees. A kink induced by Pro15, unique to DWORF, separates the two helical domains. A single Pro15Ala mutant significantly decreases the kink and eliminates DWORF's activating effect on SERCA.
  Example: DWORF of Homo sapiens
  Protein: STRIT1 (P0DN84) - Sarcoplasmic/endoplasmic reticulum calcium ATPase regulator DWORF - Homo sapiens (Human) - 1 TMS - Sarcoplasmic reticulum membrane / Single-pass membrane protein

1.A.50.4.2  Sarcoplasmic/endoplasmic reticulum calcium ATPase regulator, DWORF-like protein, of 37 aas and 1 TMS.
  Example: DWORF of Esox lucius
  Protein: XP_028974986.1 - sarcoplasmic/endoplasmic reticulum calcium ATPase regulator DWORF-like - Esox lucius - 1 TMS

1.A.50.4.3  DWARF open reading frameof 82 aas and 1 C-terminal TMS.
  Example: DWARF of Oreochromis niloticus
  Protein: XP_025753897.1 - DWARF open reading frame - Oreochromis niloticus - 1 TMS

1.A.50.4.4  DWARF open reading frame isoform X1 of 99 aas and 1 C-terminal TMS.
  Example: DWARF of Athene cunicularia
  Protein: XP_026710706.1 - DWARF open reading frame isoform X1 - Athene cunicularia - 1 TMS

1.A.50.4.5  Dwarf homolog, isoform X2, of 123 aas and 1 C-terminal TMS.
  Example: DWARF of Paramormyrops kingsleyae
  Protein: XP_023678700 - XP_023678700.1 uncharacterized protein LOC111849758 isoform X2 - Paramormyrops kingsleyae - 1 TMS

1.A.50.4.6  DWARF or STRIT1 of 35 aas and 1 TMS. DWARF interacts with SERCA and phospholamban (PLB), counteracting the inhibitory effect of PLB on SERCA (Rustad et al. 2023). It enhances the activity of the ATP2A1/SERCA1 ATPase in the sarcoplasmic reticulum by displacing ATP2A1/SERCA1 inhibitors, thereby acting as a key regulator of skeletal muscle activity. It does not directly stimulate SERCA pump activity, but it enhances sarcoplasmic reticulum Ca2+ uptake and myocyte contractility by displacing the SERCA inhibitory peptides sarcolipin (SLN), phospholamban (PLN) and myoregulin (MRLN).
  Example: DWARF of Homo sapiens
  Protein: STRIT1 (P0DN84) - Sarcoplasmic/endoplasmic reticulum calcium ATPase regulator DWORF - Homo sapiens (Human) - 1 TMS - Sarcoplasmic reticulum membrane / Single-pass membrane protein

1.A.50.5.1  Endoregulin, ELN, also called small integral membrane protein-6, SMIM6, is of 62 aas and 1 TMS. This protein and the other members of the phospholamban family have been designated "micropeptides". Micropeptides function as regulators of calcium-dependent signaling in muscle. The sarco/endoplasmic reticulum Ca2+ ATPase (SERCA TC# 3.A.3.2.7), is the membrane pump that promotes muscle relaxation by taking up Ca2+ into the sarcoplasmic reticulum. It is directly inhibited by three known muscle-specific micropeptides: myoregulin (MLN), phospholamban (PLN) and sarcolipin (SLN). In non muscle cells, there are two other such micopeptides, endoregulin (ELN) and "another-regulin (ALN) (Anderson et al. 2016). Endoregulin is also known as "small integral membrane protein-6" (SMIM6) while ALN is also known as Protein C4 orf3 (C4orf3). These proteins share key amino acids with their muscle-specific counterparts and function as direct inhibitors of SERCA pump activity. The distribution of transcripts encoding ELN and ALN mirrored that of SERCA isoform-encoding transcripts in nonmuscle cell types. Thus, these two proteins are additional members of the SERCA-inhibitory micropeptide family, revealing a conserved mechanism for the control of intracellular Ca2+ dynamics in both muscle and nonmuscle cell types (Anderson et al. 2016).
  Example: Eukaryota Metazoa Endoregulin of Homo sapiens

1.A.50.5.2  ELN homologue of 78 aas and 1 TMS.
  Example: Eukaryota Metazoa ELN homologue of Nothobranchius furzeri

1.A.50.5.3  ELN homologue of 75 aas and 1 TMS.
  Example: Eukaryota Metazoa ELN of Larimichthys crocea (large yellow croaker)

1.A.50.5.4  Bacterial ELN homologue of unknown function with 101 aas and 1 TMS
  Example: Bacteria Proteobacteria ELN homologue of Desulfobacteraceae bacterium

1.A.50.5.5  ELN homologue of 85 aas and 1 TMS
  Example: Bacteria Thermotogae ELN homologue of Thermotoga sp.

1.A.50.6.1  "Another-regulin", ALN, of 66 aas and 1 TMS. Also called Protein C4orf3. This protein and the other members of the phospholamban family have been designated "micropeptides". Micropeptides function as regulators of calcium-dependent signaling in muscle. The sarco/endoplasmic reticulum Ca2+ ATPase (SERCA, TC# 3.A.3.2.7), is the membrane pump that promotes muscle relaxation by taking up Ca2+ into the sarcoplasmic reticulum. It is directly inhibited by three known muscle-specific micropeptides: myoregulin (MLN), phospholamban (PLN) and sarcolipin (SLN). In non muscle cells, there are two other such micopeptides, endoregulin (ELN) and "another-regulin" (ALN) (Anderson et al. 2016). These proteins share key amino acids with their muscle-specific counterparts and function as direct inhibitors of SERCA pump activity. The distribution of transcripts encoding ELN and ALN mirror that of SERCA isoform-encoding transcripts in nonmuscle cell types. Thus, these two proteins are additional members of the SERCA-inhibitory micropeptide family, revealing a conserved mechanism for the control of intracellular Ca2+ dynamics in both muscle and nonmuscle cell types (Anderson et al. 2016).
  Example: ALN in Homo sapiens
  Protein: ARLN (Q8WVX3) - Sarcoplasmic/endoplasmic reticulum calcium ATPase regulator ARLN - Homo sapiens (Human) - 1 TMS - Membrane / Single-pass membrane protein

1.A.50.6.2  Uncharacterized protein of 93 aas and 1 TMS.
  Example: UP of Larimichthys crocea (large yellow croaker)
  Protein: KKF23875.1 - hypothetical protein EH28_19269 - Larimichthys crocea - 1 TMS

1.A.50.6.3  Uncharacterized protein of 104 aas and 1 TMS
  Example: UP of Xenopus laevis (African clawed frog)
  Protein: OCT97154.1 - hypothetical protein XELAEV_18009377mg - Xenopus laevis - 1 TMS

1.A.50.6.4  Uncharacterized C4orf3 homologue of 77 aas and 1 TMS
  Example: UP of Monodelphis domestica (Gray short-tailed opossum)
  Protein: XP_007495610.1 - PREDICTED: uncharacterized protein C4orf3 homolog - Monodelphis domestica - 1 TMS

1.A.50.6.5  Uncharacterized protein of 139 aas and one C-terminal TMS.
  Example: UP of Oryzias melastigma (Indian medaka)
  Protein: KAF6728596.1 - uncharacterized protein FQA47_021124 - Oryzias melastigma - 1 TMS

1.A.50.6.6  Uncharacterized protein of 82 aas and 1 C-terminal TMS.
  Example: UP of Platysternon megacephalum (big-headed turtle)
  Protein: TFK16227.1 - zinc transporter ZIP8 - Platysternon megacephalum - 1 TMS

1.A.50.7.1  Neuronatin, NNAT, of 81 aas and 1 TMS. NNAT, in the endoplasmic reticulum, is involved in metabolic regulation. It shares sequence similarity with sarcolipin (SLN; TC# 1.A.50.2.1), which negatively regulates the SERCA that maintains energy homeostasis in muscles. Braun et al. 2021 showed that NNAT could uncouple the Ca2+ transport activity of SERCA from ATP hydrolysis like SLN. NNAT reduced Ca2+ uptake without altering SERCA activity, ultimately lowering the apparent coupling ratio of SERCA. This effect of NNAT was reversed by the adenylyl cyclase activator forskolin. Soleus muscles from high fat diet-fed mice showed downregulation in NNAT content compared with chow-fed mice, whereas an upregulation in NNAT content was observed in fast-twitch muscles from high fat diet- versus chow-fed mice. Therefore, NNAT is a SERCA uncoupler and may function in adaptive thermogenesis (Braun et al. 2021).
  Example: NNAT of Homo sapiens
  Protein: NNAT (Q16517) - Neuronatin - Homo sapiens (Human) - 1 TMS

1.A.50.7.2  Neuronatin isoform X1 of 133 aas and 1 N-terminal TMS.
  Example: NNAT of Phyllostomus discolor (pale spear-nosed bat)
  Protein: XP_035865704.1 - neuronatin isoform X1 - Phyllostomus discolor - 1 TMS